# GPR152
Organism: Homo sapiens
Protein name: Probable G protein-coupled receptor 152

Ligands in cell-cell communication lists:
ADIPOQ (Adiponectin): listed by CellPhoneDB (via LIANA), LIANA consensus
BDNF (Neurotrophic factor BDNF precursor form): listed by CellPhoneDB (via LIANA), LIANA consensus
BMP10 (Bone morphogenetic protein 10): listed by CellPhoneDB (via LIANA), LIANA consensus
CCL4 (C-C motif chemokine 4): listed by CellPhoneDB (via LIANA), LIANA consensus
CCL4L1 (C-C motif chemokine 4-like): listed by CellPhoneDB (via LIANA), LIANA consensus
GAST (Gastrin): listed by CellPhoneDB (via LIANA), LIANA consensus
IFNA8 (Interferon alpha-8): listed by CellPhoneDB (via LIANA), LIANA consensus
IGF2 (Insulin-like growth factor 2): listed by CellPhoneDB (via LIANA), LIANA consensus
Chloride ion: listed by MetaLinksDB; metabolite binding; score 717